Organism: Homo sapiens

Regulation collected from pathway and interaction resources:
LIN7A (Protein lin-7 homolog A) acts on [this gene product] [HPRD, PDZBase; PMID 10228153]
LIN7B (Protein lin-7 homolog B) acts on [this gene product] [PDZBase; PMID 10228153]
LIN7C (Protein lin-7 homolog C) acts on [this gene product] [PDZBase; PMID 10228153]
NFAT5 (Nuclear factor of activated T-cells 5) activates [this gene product] [SPIKE; PMID 15522988]
Binding partners, no direction known: SCRIB [HINT, Lit-BM-17; PMID 21525870, 24550280]; SCRIB [HINT, Lit-BM-17; PMID 21525870, 24550280]

Intercellular roles and location: cell surface, cell surface ligand, extracellular, intracellular, plasma membrane, receptor, transmembrane, transporter

Target: SLC6A12
Identifier: P48065
Protein name: Sodium- and chloride-dependent betaine transporter